BLPs-induced anti-angiogenesis and cell cycle regulation via the Akt pathway
Dietary Compound Proanthocyanidins from Chinese bayberry (Myrica rubra Sieb. et Zucc.) leaves inhibit angiogenesis and regulate cell cycle of cisplatin-resistant ovarian cancer cells via targeting Akt pathway. Yu Zhang, et al. J Funct Foods. 2018 Jan;40:573-581. PMC5863932, Fig. 6

Proposed mechanism of BLPs-induced anti-angiogenesis and cell cycle regulation via the Akt pathway.
